Pathway figure: Common pathological mechanisms of PD and anti-PD effects of representative neuroactive and bioactive compounds from natural sources
Paper: Natural Neurobiological Active Compounds in Parkinson’s Disease: Molecular Targets, Signaling Pathways, and Therapeutic Prospects. Xue Wu, et al. Int J Mol Sci. 2026 Feb;27(3). PMC12898512, F8

Caption: Common pathological mechanisms of PD and anti-PD effects of representative neuroactive and bioactive compounds from natural sources. The black arrows indicate the primary pathological mechanisms underlying PD development, the green arrows denote alterations in these mechanisms following exposure to key bioactive compounds, and the red text highlights representative bioactive compounds and their primary effects. White arrows within blue boxes indicate the up-regulation (↑) or down-regulation (↓) of targets in the pathological pathway. Red arrows represent drug-induced effects, denoting an increase (↑) or decrease (↓) in target abundance. White arrows within green boxes signify the enhancement (↑) or attenuation (↓) of pathway activity
